Members of one enzyme class:

- phenylalanine 4-monooxygenase. (6R)-L-erythro-5,6,7,8-tetrahydrobiopterin + L-phenylalanine + O2 = (4aS,6R)-4a-hydroxy-L-erythro-5,6,7,8-tetrahydrobiopterin + L-tyrosine
- tyrosine 3-monooxygenase. (6R)-L-erythro-5,6,7,8-tetrahydrobiopterin + L-tyrosine + O2 = (4aS,6R)-4a-hydroxy-L-erythro-5,6,7,8-tetrahydrobiopterin + L-dopa
- Deleted entry
- tryptophan 5-monooxygenase. (6R)-L-erythro-5,6,7,8-tetrahydrobiopterin + L-tryptophan + O2 = 5-hydroxy-L-tryptophan + (4aS,6R)-4a-hydroxy-L-erythro-5,6,7,8-tetrahydrobiopterin
- alkylglycerol monooxygenase. 1-O-(1,2-saturated-alkyl)-sn-glycerol + (6R)-L-erythro-5,6,7,8-tetrahydrobiopterin + O2 = a 1-(1-hydroxyalkyl)-sn-glycerol + (6R)-L-erythro-6,7-dihydrobiopterin + H2O
- mandelate 4-monooxygenase. (S)-mandelate + (6R)-L-erythro-5,6,7,8-tetrahydrobiopterin + O2 = (S)-4-hydroxymandelate + (6R)-L-erythro-6,7-dihydrobiopterin + H2O
- phenylalanine 3-monooxygenase. (6R)-L-erythro-5,6,7,8-tetrahydrobiopterin + L-phenylalanine + O2 = 3-hydroxy-L-phenylalanine + (4aS,6R)-4a-hydroxy-L-erythro-5,6,7,8-tetrahydrobiopterin

These make up enzyme class EC 1.14.16.-: Oxidoreductases > Acting on paired donors, with incorporation or reduction of molecular oxygen. The oxygen incorporated need not be derived from O2 > With reduced pteridine as one donor, and incorporation of one atom of oxygen.
